Relations of Homo sapiens CYP3A4 in Comparative Toxicogenomics Database, through Pathway Commons (part 1 of 2)
This database curates links between chemicals and genes. Its gene-to-gene pairs are inferred by rule, often only because both genes are linked to the same chemical, so the cited papers may not show a direct effect.

CYP3A4 catalyses a step that follows the step catalysed by ABCA1 [PMID 15983222, 20655299, 22022523]; ABCB1 [PMID 11934808, 12920490, 15896247]; ABCG5 [PMID 15696852]; ABCG8 [PMID 15696852]; AGER [PMID 20372816]; AKR1C3 [PMID 2271712, 9047321, 9714305, 11231118, 11377097, 12401345 and 49 more]; ALB [PMID 17618427, 21277363]; ALDH1A1 [PMID 10874126, 27793605]; ALDH1A2 [PMID 10862743, 10874126, 12547725, 16166285, 16368932, 16818722 and 4 more]; ALDH1A3 [PMID 10874126, 16207763, 16836633, 17473173, 17526768, 18831967 and 1 more]; ALPP [PMID 1495895, 2271712, 9047321, 11231118, 11377097, 12401345 and 45 more]; APOA1 [PMID 15983222, 19797938, 23041272, 25204422]; AR [PMID 12401345, 16595712, 17084830, 19135037, 20233841, 20863320 and 16 more]; CAV3 [PMID 19221014]; CETP; CGA [PMID 12401345, 16595712, 17084830, 19135037, 20233841, 20863320 and 17 more]; CGB3 [PMID 2271712, 2544411, 7589908, 7655650, 8263139, 9047321 and 31 more]; CGB5 [PMID 2271712, 2544411, 7589908, 7655650, 8263139, 9047321 and 31 more]; CGB8 [PMID 2271712, 2544411, 7589908, 7655650, 8263139, 9047321 and 31 more]; CXCL8 [PMID 2509067, 28238931]; CYP11B1 [PMID 2271712, 11907490, 15025748, 15941677, 16024008, 16054388 and 2 more]; CYP11B2 [PMID 2271712, 9047321, 11231118, 11377097, 12401345, 12433797 and 45 more]; CYP17A1 [PMID 12401345, 15562394, 15640159, 15666818, 15845858, 15934942 and 24 more]; CYP19A1 [PMID 2271712, 9047321, 9435150, 9714305, 12401345, 16024248 and 28 more]; CYP1A1 [PMID 2271712, 2509067, 2655891, 19460945, 19879933, 20566340 and 4 more].
CYP3A4 catalyses a step that follows the step catalysed by CYP1A2 [PMID 12401345, 15155557, 17097115, 19135037, 19460945, 20566340 and 12 more]; CYP1B1 [PMID 2271712, 2509067, 2655891, 19879933, 28478157, 31629065]; CYP26A1 [PMID 10874126, 18059332]; CYP26B1 [PMID 10874126, 29379198]; CYP2A13 [PMID 28478157, 31629065]; CYP2A6 [PMID 28478157, 31629065]; CYP2B6 [PMID 28478157, 31629065]; CYP2C18 [PMID 28478157, 31629065]; CYP2C19 [PMID 2271712, 9047321, 9714305, 16790556, 28478157, 31629065]; CYP2C8 [PMID 15155557, 17286541, 28478157, 31629065]; CYP2C9 [PMID 21277363]; CYP2D6 [PMID 15155557, 15988119, 21606622, 21915887, 23850985, 28478157 and 4 more]; CYP2E1 [PMID 28478157, 31629065]; CYP3A5 [PMID 18191104, 26958860, 27485346, 28478157, 31629065, 34189909]; CYP3A7 [PMID 28478157, 31629065]; CYP7A1 [PMID 30709899]; DHCR24 [PMID 23042211]; DHCR7 [PMID 16446309]; ESR1 [PMID 21277363, 27273787]; FGF19 [PMID 30996006]; FLG [PMID 22186153, 23545481, 24380925]; FSHB [PMID 2271712, 7655650, 8263139, 9047321, 9714305, 12401345 and 25 more]; GSTT1 [PMID 15935803, 21402134]; HCAR2 [PMID 10874126, 16386710]; HCAR3 [PMID 10874126, 16386710].
CYP3A4 catalyses a step that follows the step catalysed by HMGCR; HMOX1 [PMID 10874126, 21660147]; HSD11B1 [PMID 2271712, 11907490, 15025748, 15877012, 15941677, 16024008 and 5 more]; HSD17B1 [PMID 2271712, 9047321, 9714305, 15845858, 16054388, 16790556 and 1 more]; HSD17B12 [PMID 2271712, 9047321, 9714305, 16166196, 16790556, 17280614 and 1 more]; HSD17B2 [PMID 1449532, 2271712, 8099587, 8910454, 9047321, 9380738 and 5 more]; HSD17B3 [PMID 2271712, 9047321, 11231118, 11377097, 12401345, 12433797 and 46 more]; HSD17B4 [PMID 2271712, 9047321, 9714305, 15845858, 16054388, 16790556]; HSD17B7 [PMID 1449532, 2271712, 8910454, 9047321, 9380738, 9714305 and 4 more]; HSD3B1 [PMID 2271712, 9047321, 11231118, 11377097, 12401345, 12433797 and 45 more]; HSPA1A [PMID 2509067, 31730894]; IGF2 [PMID 2271712, 9047321, 9714305, 16790556, 24055520]; IRS1 [PMID 10591678]; LDLR [PMID 12477733, 16477808]; LHB [PMID 2667955, 6430271, 7589908, 8263139, 11466222, 12401345 and 23 more]; MED25 [PMID 21277363, 27273787]; MIR125A [PMID 33952798]; MSR1 [PMID 20372816]; MTNR1B [PMID 12401345, 16595712, 17084830, 19135037, 20207350, 20233841 and 16 more]; MVK [PMID 12477733]; NR1H4 [PMID 30996006]; PLD2 [PMID 16118212]; PON1 [PMID 9414488, 15801541, 16229851, 16331452, 18720283, 21852972]; PPARG [PMID 10874126, 12044893, 16946405, 20372816]; PRL [PMID 956353, 2943108, 8977754, 9334596, 12401345, 12650681 and 20 more].
CYP3A4 catalyses a step that follows the step catalysed by PTGDS [PMID 10874126, 16386710]; PTGS1 [PMID 10874126, 16386710]; RDH10 [PMID 10874126, 16982809]; SDR16C5 [PMID 10874126, 27793605]; SLC10A1 [PMID 29024779, 36473578]; SLC22A1 [PMID 12920490, 15896247, 19818743, 23831208, 24799337, 27504015 and 1 more]; SLC22A8 [PMID 2271712, 16098483, 17255469, 33236189]; SLC51A [PMID 32294204, 36473578]; SLC51B [PMID 32294204, 36473578]; SLCO1A2 [PMID 12920490, 15896247, 27504015]; SLCO1B1 [PMID 10601278, 11959068, 12243603, 15708356, 15801541, 15963098 and 18 more]; SLCO1B3 [PMID 10601278, 11959068, 12243603, 15708356, 15801541, 15963098 and 16 more]; SLCO2B1 [PMID 7905403, 8445979, 10601278, 11231118, 11959068, 12243603 and 19 more]; SRC [PMID 30996006]; SREBF2 [PMID 16946405, 28057006, 33677747]; STS [PMID 1449532, 2668275, 6957717, 9380738, 10337002, 12038704 and 2 more]; SULT1A1 [PMID 29285606, 30120701]; SULT2A1 [PMID 19487251, 36473578]; TGFB1 [PMID 2271712, 9047321, 9714305, 16790556, 18635743]; TNF [PMID 2271712, 9047321, 9714305, 16030167, 16790556]; TP53 [PMID 2271712, 2509067, 2655891, 29471073]; UBE2I [PMID 33677747]; VDR [PMID 25498546].
CYP3A4 catalyses a step that precedes the step catalysed by ABCB1 [PMID 15290871, 22524704]; ABCC2 [PMID 14722317, 22524704]; ABCC3 [PMID 14722317, 22524704]; ABCC4 [PMID 2509067, 22155354]; AKR1A1 [PMID 2509067, 15720144, 21910479]; AKR1B1 [PMID 2509067, 10510318, 21910479, 33253783]; AKR1B10 [PMID 2509067, 21910479]; AKR1C1 [PMID 2509067, 21910479]; AKR1C2 [PMID 2509067, 21910479]; AKR1C3 [PMID 2509067, 21910479]; AKR1C4 [PMID 2509067, 21910479]; CYP1A1 [PMID 2509067, 15720144, 32227843]; CYP1A2 [PMID 15560889, 24016712, 29698620]; CYP1B1 [PMID 2509067, 15720144, 15861043]; CYP26A1 [PMID 10874126, 12091498, 25492813]; CYP2B6 [PMID 29698620]; CYP2C19 [PMID 15560889, 24016712]; CYP2C8 [PMID 28478157, 31629065]; CYP2C9 [PMID 12401345, 15155557, 24104198, 24246759, 25084468, 28478157 and 4 more]; CYP2D6 [PMID 24246759, 28478157, 31629065]; CYP2S1 [PMID 2509067, 19713358]; CYP3A5 [PMID 12695342, 18191104, 22524704, 26958860, 34189909]; EPHX1 [PMID 12606595, 15692831, 15915352]; GNMT [PMID 19146867, 20707407]; GPX1 [PMID 8428933, 15184668, 25061110].
CYP3A4 catalyses a step that precedes the step catalysed by GPX2 [PMID 8428933, 25061110]; GSTA1 [PMID 8886613, 9084911, 15946636, 25451576, 27485346, 31102647]; GSTA2 [PMID 9084911, 9877184, 15946636, 25451576, 27485346, 28478157 and 2 more]; GSTA4 [PMID 14727915, 25451576, 27485346, 28478157, 31102647, 31629065]; GSTM1 [PMID 6095330, 7826396, 8886613, 9084911, 9545290, 10973735 and 3 more]; GSTM2 [PMID 8924604, 10858281, 25451576, 27485346, 28478157, 31102647 and 1 more]; GSTM3 [PMID 9545290, 25451576, 27485346, 31102647]; GSTM4 [PMID 28478157, 31629065]; GSTP1 [PMID 7826396, 8886613, 9877184, 15231573, 24246759, 25061110 and 5 more]; GSTT1 [PMID 14727918, 25451576, 27485346, 31102647]; GSTZ1 [PMID 1846734, 25061110, 25451576, 27485346, 31102647]; IL1B [PMID 21566342]; MPO [PMID 10994872, 21402134, 25061110, 25451576, 27485346, 31102647 and 2 more]; NQO1 [PMID 28478157, 29281794, 31629065]; NQO2 [PMID 28478157, 29281794, 31629065]; PTGS1 [PMID 2509067, 11159734]; PTGS2 [PMID 2509067, 11159734]; SOD1 [PMID 19243126, 25061110]; SOD2 [PMID 22429591, 25061110]; SULT2A1 [PMID 19487251, 20102295]; TGFB1 [PMID 12675279, 28694203]; UGT1A3 [PMID 11950779, 15801541, 18294823, 18720283, 19487251, 19794410 and 4 more]; UGT1A4 [PMID 19487251, 31299240]; UGT1A8 [PMID 19487251, 31299240]; UGT1A9 [PMID 19487251, 24854283, 29698620, 31299240].
CYP3A4 catalyses a step that precedes the step catalysed by UGT2A1 [PMID 2509067, 21164388]; UGT2B17 [PMID 19487251, 31299240]; UGT2B4 [PMID 1909626, 19487251, 36473578]; UGT2B7 [PMID 8423545, 8517101, 12527334, 19487251, 21415305, 31299240 and 1 more].
CYP3A4 changes the state of ABCC1 [PMID 15579473, 25451576, 27485346, 31102647]; ACHE [PMID 17702992, 18423506, 20709133]; ADH1B [PMID 20443640, 27464947]; AGT [PMID 22524704]; AHR [PMID 19269596, 22524704, 23135549, 29698620]; AKR1B1 [PMID 11306073, 25451576, 27485346, 31102647]; AKT1 [PMID 25061110, 30296409]; ALB [PMID 8831264, 9353694, 12606595, 15525694, 15915352, 17188226 and 15 more]; ALDH1A1 [PMID 20443640, 22339434, 27464947, 30500380]; ALDH2 [PMID 22339434, 30500380]; AMY1A [PMID 25061110, 32714076]; APOE [PMID 17580963, 30500380]; APP [PMID 16081039, 22906069, 25061110, 25211009, 30500380]; AR [PMID 15840436, 20709133, 22186153, 22524704, 23545481, 24548679 and 4 more]; AS3MT [PMID 22955273, 25061110, 25349987, 25451576, 27485346, 27721063 and 1 more]; ASS1 [PMID 20443640, 27464947]; ATF2 [PMID 21402134, 23288922, 23791922]; ATF4 [PMID 24515801, 25451576, 27485346, 31102647]; ATM [PMID 25061110, 30296409]; ATP5F1A [PMID 20443640, 27464947]; ATP5ME [PMID 20443640, 27464947]; ATP5PF [PMID 15949477, 21566342]; ATP7A [PMID 21242307, 25061110]; ATP7B [PMID 21242307, 25061110]; BACH1 [PMID 21402134].
CYP3A4 changes the state of BCL2 [PMID 17136320, 21566342]; BDH1 [PMID 20443640, 27464947]; BECN1 [PMID 20525898, 25061110]; BID [PMID 14609740, 15489888, 15799720, 16157298, 16219905, 16243959 and 25 more]; BRD4 [PMID 24759736, 25061110]; CA3 [PMID 20443640, 27464947]; CASP1 [PMID 21402134, 30205151, 30500380, 36646296]; CASP3 [PMID 9989825, 10936186, 12140745, 12672908, 14505808, 14609740 and 84 more]; CASP4 [PMID 21402134, 24053669]; CASP6 [PMID 19487251, 21362627]; CASP7 [PMID 19064679, 21402134, 24515801, 25061110, 25451576, 27485346 and 2 more]; CASP8 [PMID 17222828, 17320762, 19487251, 19728331, 21402134, 23288922 and 6 more]; CASP9 [PMID 12626342, 15777082, 15843039, 15876423, 20878536, 21402134 and 11 more]; CAV1 [PMID 21705337, 25061110, 25512378]; CAVIN1 [PMID 21705337, 25061110]; CCL2 [PMID 10919993, 18303122, 20946948, 21402134, 22302391, 22465845 and 8 more]; CCL21 [PMID 25061110, 33491125]; CCL25 [PMID 25061110, 33491125]; CCL26 [PMID 25061110, 33491125]; CCL5 [PMID 10919993, 21963154, 25061110, 25451576, 27485346, 31102647]; CCNB1 [PMID 20929267, 23296099]; CD59 [PMID 12361925, 17045307, 25061110]; CDH1 [PMID 18791180, 25061110]; CDH5 [PMID 24211779, 25061110]; CDK1 [PMID 20929267, 23296099].
CYP3A4 changes the state of CDK2 [PMID 25451576, 37423554]; CDK4 [PMID 25451576, 37423554]; CDKN1A [PMID 25061110, 29486183]; CEBPB [PMID 9378980, 25061110]; CHRNA3 [PMID 11711029, 22524704]; CHRNA4 [PMID 11517245, 11711029, 22524704]; CHRNB2 [PMID 11517245, 11711029, 22524704]; CHRNB4 [PMID 11711029, 22524704]; CLU [PMID 21242307, 25061110]; COX6A1 [PMID 20443640, 27464947]; COX6B1 [PMID 20443640, 27464947]; CREB1 [PMID 21402134, 23288922]; CRP [PMID 24246759, 27313093]; CSF2 [PMID 17491020, 21402134, 23559866, 30204913, 30500380]; CTNNB1 [PMID 21402134, 24211779, 25061110, 28886972]; CXCL1 [PMID 25061110, 33491125]; CXCL12 [PMID 20549624, 21402134, 22524704, 23559866]; CXCL5 [PMID 25061110, 33491125]; CXCL6 [PMID 25061110, 33491125]; CXCL8 [PMID 8445979, 8969274, 10919993, 11504702, 15337792, 17118622 and 26 more]; CYCS [PMID 18191430, 20525898, 24246759, 25061110]; CYP1A1 [PMID 19269596, 22524704, 23135549, 29698620]; CYP1A2 [PMID 16243959, 32278787]; CYP2C9 [PMID 15039296, 16035367, 20429590, 24246759]; DDC [PMID 20709133, 35151785].
CYP3A4 changes the state of DKK4 [PMID 25061110, 33491125]; EDN1 [PMID 14623829, 20021702, 25061110]; EIF4E [PMID 9545260, 19771169, 25061110, 36083301]; EIF4EBP1 [PMID 9545260, 19771169, 25061110, 36083301]; ENO1 [PMID 20443640, 27464947]; EP300 [PMID 18188457, 19487251]; ESR1 [PMID 9048584, 9439733, 11162928, 11518614, 11944962, 14579009 and 23 more]; ESR2 [PMID 11518614, 12224631, 15041288, 15840436, 16243959, 16938840 and 8 more]; FABP1 [PMID 20443640, 27464947]; FASLG [PMID 27238871, 30500380]; FGA [PMID 12616980, 12616983, 12618251, 14561536, 15288212, 22524704]; FGB [PMID 12616980, 12616983, 12618251, 14561536, 15288212, 22524704]; FGF2 [PMID 8849686, 25061110]; FGFR1 [PMID 8849686, 25061110]; FGG [PMID 12616980, 12616983, 12618251, 14561536, 15288212, 22524704]; FN1 [PMID 15086456, 25061110]; FOS [PMID 21402134, 23791922]; FOSB [PMID 15294457, 15814102]; FOSL2 [PMID 15294457, 15814102]; FTL [PMID 20443640, 27464947]; GAD1 [PMID 20709133, 35151785]; GAD2 [PMID 20709133, 35151785]; GAPDH [PMID 21827172, 22084934, 25451576, 27485346, 30500380, 31102647]; GATA1 [PMID 21402134, 37329354]; GATA2 [PMID 21402134, 37329354].
CYP3A4 changes the state of GOT1 [PMID 24246759, 36442613]; GPT [PMID 24246759, 36442613]; GSTA1 [PMID 12147362, 20443640, 25451576, 27464947, 27485346, 31102647]; GSTA3 [PMID 15454730, 15595823, 25451576, 27485346, 31102647]; GSTM1 [PMID 20443640, 22085405, 25451576, 27464947, 27485346, 31102647]; GSTP1 [PMID 9463521, 12606595, 15915352, 28562019, 30500380]; GSTZ1 [PMID 9396740, 11327815, 12852784, 15173170, 25451576, 27485346 and 1 more]; H2AX [PMID 29616291, 31103741]; HBA1 [PMID 21402134, 37329354]; HBB [PMID 21402134, 37329354]; HBD [PMID 21402134, 37329354]; HBG1 [PMID 21402134, 37329354]; HBG2 [PMID 21402134, 37329354]; HBM [PMID 21402134, 37329354]; HBP1 [PMID 21402134, 37329354]; HDAC2 [PMID 26481333, 30500380]; HDC [PMID 20709133, 35151785]; HMGB1 [PMID 17513788, 25061110]; HMOX1 [PMID 21552291, 25061110]; HNF1A [PMID 18188457, 19487251]; HNF1B [PMID 18188457, 19487251]; HPGD [PMID 24246759, 25526675]; HPRT1 [PMID 2509067, 7508562, 21798277, 22539617, 25061110, 27913846]; HRAS [PMID 9345283, 21402134, 25451576, 26047893, 27485346, 31102647]; HSPA1A [PMID 17513788, 25061110].
CYP3A4 changes the state of ICAM1 [PMID 25061110, 28214884]; IFNG [PMID 17079650, 17491020, 18214930, 25451576, 27485346, 30204913 and 2 more]; IKBKG [PMID 25061110, 30296409]; IL10 [PMID 17491020, 18214930, 21402134, 23559866, 25451576, 27485346 and 2 more]; IL13 [PMID 17079650, 18214930, 25451576, 27485346, 31102647]; IL15 [PMID 21402134, 23559866]; IL18 [PMID 18951874, 21402134, 25061110, 30500380, 36646296]; IL1B [PMID 19464576, 25061110, 29274434, 30204913, 30500380, 31639409]; IL1R1 [PMID 16354686, 25061110]; IL1RN [PMID 9491209, 21402134, 23559866, 24246759]; IL2 [PMID 17491020, 21566342, 22429591, 24246759, 29777833, 30500380]; IL22 [PMID 25061110, 33491125]; IL4 [PMID 18214930, 25451576, 27485346, 31102647]; IL5 [PMID 15663561, 24246759]; IL6 [PMID 9378980, 10022265, 17079650, 19457452, 19487251, 19706323 and 19 more]; IL6ST [PMID 25061110, 33491125]; JUN [PMID 11849044, 15294457, 15814102, 21402134, 23288922, 23791922 and 1 more]; JUND [PMID 15294457, 15814102]; KCNH2 [PMID 11005845, 11717173, 12388285, 14678746, 15272206, 18701618 and 2 more]; KEAP1 [PMID 25061110, 25742418]; LEF1 [PMID 21402134, 28886972]; LHB [PMID 25061110, 33491125]; MAP2K7 [PMID 25061110, 28939911]; MAP3K5 [PMID 25061110, 28939911]; MAPK1 [PMID 31629065].
CYP3A4 changes the state of MAPK3 [PMID 31629065]; MAPK8 [PMID 31629065]; MDM2 [PMID 21552291, 25061110]; MED1 [PMID 15650019, 22186153, 23545481]; MIF [PMID 25061110, 33491125]; MIR122 [PMID 21402134, 23791922]; MMP1 [PMID 21742783, 30500380]; MMP10 [PMID 30204913, 30500380]; MMP12 [PMID 30204913, 30500380]; MMP13 [PMID 30204913, 30500380]; MMP14 [PMID 19661247, 30500380]; MMP2 [PMID 11929863, 15147517, 15531749, 16936130, 17561096, 18055817 and 7 more]; MMP7 [PMID 30204913, 30500380]; MMP9 [PMID 15147517, 15531749, 17015178, 17669387, 18006877, 21402134 and 7 more]; MTNR1A [PMID 24016712, 28027439]; MTNR1B [PMID 24016712, 28027439]; MTOR [PMID 25061110, 30296409]; MUC5AC [PMID 30204913, 30500380]; MYD88 [PMID 16354686, 25061110]; NCOA1 [PMID 15650019, 22186153, 22524704, 23383871, 23545481]; NFE2L2 [PMID 21402134, 23290930, 24866057, 25061110, 29486183]; NFKB1 [PMID 9378980, 9973483, 10022265, 11961005, 15489888, 17491020 and 7 more]; NFKBIA [PMID 21347231, 25061110]; NOS3 [PMID 19105596, 25061110]; NOTCH1 [PMID 25061110, 25108166].
CYP3A4 changes the state of NR1H4 [PMID 15935148, 19487251]; NR1I2 [PMID 2509067, 15650019, 16035367, 16054614, 20735727, 22186153 and 6 more]; NR3C1 [PMID 18188457, 19487251, 24246759, 29777833]; NRIP1 [PMID 22524704, 23383871]; PARP1 [PMID 2509067, 14505808, 14660655, 15228596, 15572374, 15876423 and 40 more]; PEBP1 [PMID 20443640, 27464947]; PGR [PMID 14579009, 20709133, 22186153, 22524704, 23545481, 25752796 and 1 more]; PIK3C3 [PMID 20525898, 25061110]; PPARA [PMID 22186153, 23545481, 23843199]; PPARG [PMID 22186153, 23545481, 23843199, 24548679, 30085373, 33049310]; PPP2CA [PMID 21402134, 23288922]; PRNP [PMID 19697239, 21566342]; PTK2 [PMID 11181820, 11329530, 11504702, 11803030, 12140745, 12177198 and 104 more]; RARG [PMID 10874126, 30639747]; RELA [PMID 9378980, 9973483, 10022265, 11961005, 15489888, 17640567 and 8 more]; RGN [PMID 20443640, 27464947]; RXRA [PMID 10874126, 22186153, 23545481, 23843199, 30639747]; RXRB [PMID 22186153, 23545481, 23843199]; RXRG [PMID 22186153, 23545481, 23843199]; SCARB1 [PMID 17673517, 22524704]; SELE [PMID 25061110, 28214884]; SHBG [PMID 11792437, 12408638, 15081833, 15556074, 22524704, 23545481 and 2 more]; SIRT1 [PMID 25061110, 25451576, 25512378, 27485346, 31102647]; SLC4A2 [PMID 18188457, 19487251]; SLC6A2 [PMID 11082428, 15294457].
CYP3A4 changes the state of SNCA [PMID 17690948, 30500380]; SOD1 [PMID 15096637, 15620721, 25061110, 25451576, 27485346, 31102647 and 1 more]; SP1 [PMID 19105596, 25061110]; SPP1 [PMID 25061110, 33491125]; SRC [PMID 21402134, 23290930]; SREBF2 [PMID 18032389, 25061110]; TF [PMID 18930948, 20709133]; THRB [PMID 8445979, 12538616, 16243959, 18584933]; TNF [PMID 7539275, 8445979, 11726202, 17079650, 17118622, 17491020 and 17 more]; TNFRSF1A [PMID 15550384, 25061110, 33491125]; TNFSF13B [PMID 25061110, 33491125]; TOP2A [PMID 16243959, 22218491]; TP53 [PMID 12807757, 15242773, 16753831, 17030796, 17136320, 20655369 and 11 more]; TRAF6 [PMID 16354686, 25061110]; TSHB [PMID 23545481, 29734584]; UGT2B7 [PMID 16035367, 25393417]; UQCRB [PMID 20443640, 27464947]; VCAM1 [PMID 25061110, 28214884]; VDAC1 [PMID 20937774, 25061110, 28343033]; VDAC2 [PMID 25061110, 29229420]; VEGFA [PMID 19910455, 21402134, 23559866, 25061110, 29124153]; XBP1 [PMID 18951912, 21402134, 22210228, 23885834, 24053669, 25061110 and 2 more].
CYP3A4 controls consumption of (+)-Tetrandrine [PMID 21992520]; (+)-artemisinin [PMID 12920490]; (+)-trans-(S)-allethrin [PMID 19249324]; (S)-colchicine [PMID 15914514, 16007523]; 1,1,1-Trichloro-2-(4-hydroxyphenyl)-2-(4-methoxyphenyl)ethane [PMID 9047321, 9714305, 12167570]; 1,2,3,5-tetrachlorobenzene [PMID 7747284]; 1,4-dichlorobenzene [PMID 9817075]; 1,6-Dinitropyrene [PMID 2180560]; 1,8-cineole [PMID 15715982]; 1-hydroxymidazolam [PMID 27485346]; 17alpha-ethynylestradiol [PMID 2271712, 15286053, 15304426, 15554232, 17284510]; 17beta-estradiol [PMID 1449532, 2271712, 8910454, 9047321, 9380738, 9714305 and 2 more]; 1alpha,25-dihydroxy-2beta-(3-hydroxypropoxy)vitamin D3 [PMID 26038696]; 2-[cyclohexyl(oxo)methyl]-3,6,7,11b-tetrahydro-1H-pyrazino[2,1-a]isoquinolin-4-one [PMID 12920490]; 4,4'-methylene-bis-(2-chloroaniline) [PMID 1740010]; 4,4'-sulfonyldiphenol [PMID 27213244]; 4-(N-nitrosomethylamino)-1-(3-pyridyl)butan-1-one [PMID 9029045, 11774366, 25221795]; 4-(methylnitrosamino)-1-(3-pyridyl)-1-butanol [PMID 9029045]; 4-Hydroxy-N-desmethyltamoxifen [PMID 29285606]; 4-hydroxynon-2-enal [PMID 21766881]; 4-isopropylphenol [PMID 23470418]; 5-Hydroxythalidomide [PMID 20443640]; 6-chrysenamine [PMID 2271712, 2655891]; 8-Epidiosbulbin E acetate [PMID 26286065]; Aflatoxin G1 [PMID 2271712, 2655891].
CYP3A4 controls consumption of Ancriviroc [PMID 16012074]; Benzo[a]pyrene-7,8-diol [PMID 2271712, 2509067, 2655891]; Brotizolam [PMID 16042670]; Cinobufagin [PMID 22178124]; Cisapride [PMID 11717173]; Citalopram [PMID 9110356]; Citalopram analog [PMID 9110356]; Columbin [PMID 32162908]; Echimidine [PMID 33884520]; Fraxinellone [PMID 32484342]; Gelsemine [PMID 34627953]; Hexachloro-1,3-butadiene [PMID 8555406]; Hypaconitine [PMID 21550385]; Icaritin [PMID 30938510]; Isradipine [PMID 15286053]; Itraconazole [PMID 15383492, 15905803, 18360572]; Lasiocarpine [PMID 29616291, 31103741, 33884520, 35882637]; Marrubiin [PMID 34431289]; Mefloquine; N'-Nitrosoanabasine [PMID 11774366]; N,N-Didesmethyltamoxifen [PMID 29285606]; N,N-diethyl-m-toluamide [PMID 11854147]; N-Desmethyltamoxifen [PMID 29285606]; N-Nitrosodi-n-propylamine [PMID 10910959]; N-desethylamiodarone [PMID 22785256].
CYP3A4 controls consumption of Neferine [PMID 25451576]; Notopterol [PMID 32198085]; Omeprazole [PMID 7870052, 8930576, 12485723, 15286053, 15626586, 17565714 and 1 more]; Omeprazole sulfide [PMID 16109480]; Ondansetron [PMID 15286053]; Retrorsine [PMID 19818743]; Rutaevin [PMID 33305580]; Salinomycin [PMID 26282489]; Sudan I [PMID 17159775, 19358889]; Terfenadine [PMID 9550749, 12052668, 15383492, 15684493, 15869686]; Thiocoraline [PMID 15122071]; Tris(2,3-dibromopropyl) phosphate [PMID 2271712, 2655891]; Verapamil [PMID 15286053, 15692829, 15905061, 16013069]; Vincristine [PMID 19346885]; acalabrutinib [PMID 34153224]; acenaphthylene [PMID 25642975]; acetochlor [PMID 11133395]; aconitine [PMID 21277363]; adinazolam [PMID 9600717]; afimoxifene [PMID 29285606]; aflatoxin B1 [PMID 1504254, 1643250, 2271712, 2655891, 3931076, 7766804 and 7 more]; alachlor [PMID 10475613, 18273908]; alectinib [PMID 37209178]; alfacalcidol [PMID 15005856]; alfentanil [PMID 15557344, 15731592].
CYP3A4 controls consumption of all-trans-retinoic acid [PMID 10874126]; almotriptan [PMID 12642466]; alprazolam [PMID 12196913, 16042670]; amiodarone [PMID 7905403, 8445979, 11231118, 15869686, 16449812, 22785256 and 2 more]; amodiaquine [PMID 28478157, 31629065]; amphetamine [PMID 29277574]; arachidonic acid [PMID 12675279]; astemizole [PMID 15684493]; atorvastatin [PMID 11959068, 12243603, 15963098, 16011971, 18440347, 18846481]; benfuracarb [PMID 24016712]; benzene [PMID 21402134]; benzo[a]pyrene [PMID 2509067]; bepridil [PMID 15286053]; bisphenol A [PMID 21402134, 23470418]; bisphenol F [PMID 23470418]; bortezomib [PMID 15764713]; bromfenac [PMID 31815452]; bromocriptine [PMID 15286053]; bromodichloromethane [PMID 12076521]; bufalin [PMID 22178124]; bufogenin [PMID 22178124]; buprenorphine [PMID 12756210, 15966752, 16010532, 18294936]; buspirone [PMID 15640381, 20716633]; butachlor [PMID 11133395]; cabozantinib [PMID 31293154, 34648813].
CYP3A4 controls consumption of calciol [PMID 16207822]; carbamazepine [PMID 10466905, 10907977, 11197575, 12606595, 15286053, 15915352 and 2 more]; carbofuran [PMID 15560889]; carbosulfan [PMID 20307514]; carfentanil [PMID 33652071]; cerivastatin [PMID 12243603, 15365880]; chelidonine [PMID 25451576, 27485346, 31102647]; chenodeoxycholic acid [PMID 36473578]; chloroquine [PMID 12756207, 12920490]; chlorpromazine [PMID 20615392]; chlorpyrifos [PMID 16190164, 17079358, 17110060, 20709133]; cholesterol; chrysophanol [PMID 29698620]; cinitapride [PMID 17437965]; clopidogrel [PMID 19170597, 22651985]; clozapine [PMID 10830154, 15286053, 18809730, 27320963]; codeine [PMID 15286053, 16595712]; cortisol [PMID 2271712, 11907490, 15025748, 15941677, 16024008]; cyclophosphamide [PMID 11377097, 16087946, 25860621, 30500380]; cyclosporin A [PMID 8114683, 15286053, 15450954, 15964336, 15964407, 20599501]; dapsone [PMID 12920490, 15327588, 19998329]; dauricine [PMID 19358519]; dehydroepiandrosterone [PMID 15845858]; dehydroepiandrosterone sulfate [PMID 2271712]; deoxycholic acid [PMID 15708356, 36473578].
CYP3A4 controls consumption of dexamethasone [PMID 8114683]; dextromethorphan [PMID 15383492, 15988119, 16595712, 17267297, 21606622]; dextrorphan [PMID 15988119]; diazepam [PMID 9586962, 16048486, 18846481]; diazinon [PMID 11708902, 15764407]; diaziquone [PMID 25061110]; diclofenac [PMID 24104198, 24246759, 33259822]; diltiazem [PMID 15286053, 15499178]; dimemorfan [PMID 19593786]; dimethocaine [PMID 24309420]; diquat [PMID 25061110]; disopyramide [PMID 10234723, 10901704]; domperidone [PMID 15327587]; doxorubicin [PMID 34801851]; dronedarone [PMID 29616291, 31756459]; ellipticine [PMID 22390216, 22917556, 30914192]; emodin [PMID 27989148, 30672276]; endosulfan [PMID 16581944, 16855053]; eplerenone [PMID 31408697]; erythromycin A [PMID 2271712, 8114683, 15383492, 21466820]; estazolam [PMID 16012077]; ethanol [PMID 21566342, 25451576, 27485346, 31102647]; etonogestrel [PMID 15963096]; etoposide [PMID 8114683]; etoricoxib [PMID 18084859].
CYP3A4 controls consumption of felodipine [PMID 23876819]; fenproporex [PMID 15294457]; fentanyl [PMID 11811955]; fenthion [PMID 17110060]; fimasartan [PMID 29596975]; flucloxacillin [PMID 11409940]; flunitrazepam [PMID 15383492, 19005028]; fluoxetine [PMID 11752104, 16595712]; gefitinib [PMID 15788367]; glycochenodeoxycholic acid [PMID 36473578]; glycodeoxycholic acid [PMID 36473578]; glycolithocholic acid [PMID 36473578]; glycoursodeoxycholic acid [PMID 36473578]; granisetron [PMID 15286053]; haloperidol [PMID 12584149]; halothane [PMID 8886607]; helenalin [PMID 34989853]; ibrutinib [PMID 34153224]; ifosfamide [PMID 12136253, 15821045, 15875221]; imatinib methanesulfonate [PMID 20977456]; imipramine [PMID 15922009]; indicine [PMID 33884520]; indoline [PMID 17502430]; irinotecan [PMID 15100172, 15523087, 15655543]; isocarbophos [PMID 24752505].
CYP3A4 controls consumption of ketoconazole [PMID 17702393]; lamotrigine [PMID 19961160]; lansoprazole [PMID 7870052, 8627562, 8930576, 11829200, 12975331, 15010519 and 1 more]; lapatinib [PMID 26958860, 33259822, 37788138]; laquinimod [PMID 15764719]; laropiprant [PMID 17132765]; lefetamine [PMID 26276083]; leflunomide [PMID 25860621]; letrozole [PMID 19845430]; lidocaine [PMID 15383492, 15447735, 15887009, 18846481]; lithocholic acid [PMID 15708356, 19487251, 31102695, 36473578]; loxapine [PMID 21826677]; malathion [PMID 15557345, 17110060]; masitinib [PMID 36048877]; mefenamic acid [PMID 25372302]; methadone [PMID 11145498, 15986265, 16595712]; methamphetamine [PMID 16038959]; methoxyflurane [PMID 7879937]; metolachlor [PMID 11133395]; metoprolol [PMID 30087611]; midazolam [PMID 8114683, 11231118, 12401345, 12433797, 12467917, 12695342 and 43 more]; mono(2-ethylhexyl) phthalate [PMID 22186153, 23545481]; monocrotaline [PMID 19818743, 33884520]; mycophenolic acid [PMID 15570183]; myristicin [PMID 12523956].
CYP3A4 controls consumption of nefazodone [PMID 27485346]; nemorubicin [PMID 15465924]; nicardipine [PMID 15863898]; nifedipine [PMID 2271712, 3460094, 11231118, 11726664, 15286053, 15579107 and 9 more]; nimesulide [PMID 26524229]; nimetazepam [PMID 19005028]; nitrazepam [PMID 19005028]; nitrendipine [PMID 15286053]; norcisapride [PMID 11717173]; nordazepam [PMID 18846481]; o-anisidine [PMID 15828049]; okadaic acid [PMID 26374342]; oxatomide [PMID 15684493]; oxycodone [PMID 33393779]; paclitaxel [PMID 12237780, 15901749, 19695866]; pantoprazole [PMID 8930576]; paracetamol [PMID 19460945, 20566340, 33259822]; paraquat [PMID 25061110]; parathion [PMID 12669189, 17079358, 17110060]; pentachlorobenzene [PMID 7747284]; perazine [PMID 11026737]; permethrin [PMID 24548679]; phencyclidine [PMID 16782764]; physcion [PMID 29667811]; pimobendan [PMID 10611143].
CYP3A4 controls consumption of pioglitazone [PMID 15900286]; pomalidomide [PMID 24350712]; primaquine [PMID 19616568]; profenofos [PMID 23415833]; progesterone [PMID 18957504]; propranolol [PMID 19853591]; quetiapine fumarate [PMID 16390352]; quinacrine [PMID 16581945]; quinidine [PMID 2271712, 15784650]; quinine [PMID 12920490, 15896247]; regorafenib [PMID 31293154]; riddelliine [PMID 33884520]; ritonavir [PMID 11197575, 15286053]; rivaroxaban [PMID 34189909]; romidepsin [PMID 15635176]; saquinavir [PMID 11824416]; saracatinib [PMID 27769111]; sertraline [PMID 15547048]; sevoflurane [PMID 7879937]; sibutramine [PMID 27838152]; simvastatin [PMID 11281188, 12243603, 16011971, 16537817, 17615423, 24927617]; sirolimus [PMID 15707415, 15964407]; sterigmatocystin [PMID 2271712, 2655891, 20929267]; sunitinib [PMID 29847931]; tacrolimus hydrate [PMID 15010519, 15855244, 15919446, 15951320, 15964336].
CYP3A4 controls consumption of tamoxifen [PMID 20507880, 29285606]; taurochenodeoxycholic acid [PMID 36473578]; taurodeoxycholic acid [PMID 36473578]; taurolithocholic acid [PMID 36473578]; teniposide [PMID 8114683]; testosterone [PMID 2271712, 9047321, 9644715, 11160876, 11231118, 11377097 and 46 more]; tetramethrin [PMID 19249324]; thalidomide [PMID 20443640, 28745489]; theophylline; ticlopidine [PMID 19170597, 22651985]; tinidazole [PMID 12920490]; tofacitinib [PMID 27117606, 31414593]; triazolam [PMID 15286053, 16042670]; triflumuron [PMID 31082524]; troglitazone [PMID 11281188, 19356091]; ursodeoxycholic acid [PMID 15708356, 36473578]; vandetanib [PMID 34648813]; vanoxerine [PMID 11502731]; veliparib [PMID 21436403]; voriconazole [PMID 15914520]; warfarin [PMID 2271712, 15280511, 16035367]; yohimbine [PMID 15289791]; zafirlukast [PMID 16167835]; zolpidem [PMID 16449812].
CYP3A4 controls expression of ABRAXAS1 [PMID 33884520]; ACTB [PMID 33884520]; ANAPC1 [PMID 33884520]; ANAPC11 [PMID 33884520]; ANAPC13 [PMID 33884520]; ANAPC2 [PMID 33884520]; ARID1A [PMID 33884520]; ARID2 [PMID 33884520]; ATM [PMID 33884520]; ATRIP [PMID 33884520]; AURKA [PMID 33884520]; BABAM2 [PMID 33884520]; BARD1 [PMID 33884520]; BLM [PMID 33884520]; BORA [PMID 33884520]; BRCA1 [PMID 33884520]; BRCA2 [PMID 33884520]; BRD7 [PMID 33884520]; BRIP1 [PMID 33884520]; CAPN1 [PMID 33884520]; CCNB1 [PMID 33884520]; CCNB2 [PMID 33884520]; CD86 [PMID 22785256]; CDC16 [PMID 33884520]; CDC20 [PMID 33884520].
CYP3A4 controls expression of CDC23 [PMID 33884520]; CDC25A [PMID 33884520]; CDC25B [PMID 33884520]; CDC25C [PMID 33884520]; CDC7 [PMID 33884520]; CDK1 [PMID 33884520]; CDK2 [PMID 33884520]; CDKN1A [PMID 33884520]; CHEK1 [PMID 33884520]; CLSPN [PMID 33884520]; CXCL8 [PMID 22785256]; E2F1 [PMID 33884520]; E2F3 [PMID 33884520]; E2F5 [PMID 33884520]; E2F7 [PMID 33884520]; E2F8 [PMID 33884520]; EPO [PMID 21566342]; ESPL1 [PMID 33884520]; FANCA [PMID 33884520]; FANCB [PMID 33884520]; FANCC [PMID 33884520]; FANCD2 [PMID 33884520]; FANCG [PMID 33884520]; FBXO5 [PMID 33884520]; GADD45A [PMID 33884520].
CYP3A4 controls expression of HBG2; HLTF [PMID 33884520]; HMOX1 [PMID 26958860]; ICAM1 [PMID 22785256]; KIF11 [PMID 33884520]; KIF23 [PMID 33884520]; MDC1 [PMID 33884520]; MLH1 [PMID 33884520]; MRE11 [PMID 33884520]; MSH2 [PMID 33884520]; MSH6 [PMID 33884520]; NBN [PMID 33884520]; NQO1 [PMID 26958860]; PBRM1 [PMID 33884520]; PCNA [PMID 33884520]; PHF10 [PMID 33884520]; PKMYT1 [PMID 33884520]; PLK1 [PMID 33884520]; PLK2 [PMID 33884520]; PLK3 [PMID 33884520]; PLK4 [PMID 33884520]; POU2F1 [PMID 33884520]; PPM1J [PMID 33884520]; PPM1L [PMID 33884520]; PPP2CB [PMID 33884520].
CYP3A4 controls expression of PPP2R1B [PMID 33884520]; PPP2R2A [PMID 33884520]; PPP2R3B [PMID 33884520]; PPP2R5D [PMID 33884520]; PPP2R5E [PMID 33884520]; PRC1 [PMID 33884520]; PTTG1 [PMID 33884520]; RAD1 [PMID 33884520]; RAD17 [PMID 33884520]; RAD21 [PMID 33884520]; RBBP8 [PMID 33884520]; RBL1 [PMID 33884520]; RBL2 [PMID 33884520]; RFC1 [PMID 33884520]; RFC2 [PMID 33884520]; RFC3 [PMID 33884520]; RFC4 [PMID 33884520]; RFC5 [PMID 33884520]; RPA1 [PMID 33884520]; SLC19A1 [PMID 33884520]; SMARCA2 [PMID 33884520]; SMARCB1 [PMID 33884520]; SMARCC1 [PMID 33884520]; SMC1A [PMID 33884520]; SMC3 [PMID 33884520].